Organism: Pseudomonas aeruginosa PAO1
Location: Cell inner membrane; Multi-pass membrane protein
General function: Involved in transporter activity
Specific function: Part of a binding-protein-dependent transport system for aliphatic sulfonates. Probably responsible for the translocation of the substrate across the membrane

## Reactions
Alkyl Sulfate + Adenosine triphosphate + Water => Adenosine diphosphate + Phosphate + Hydrogen ion + Alkyl Sulfate + ADP
Adenosine triphosphate + Water + methanesulfonate + Methanesulfonate => Adenosine diphosphate + Phosphate + Hydrogen ion + methanesulfonate + ADP

## Metabolites
ethanesulfonate; isethionate; 3-(N-morpholino)propanesulfonate; 3-Sulfopyruvic acid; 5-L-Glutamyl-taurine; Adenosine triphosphate; ADP; Butanesulfonate; Cysteic acid; Cysteine-S-sulfate; Ethanesulfonate; Hydrogen ion; Isethionic acid; Methanesulfonate; Phosphate; Phosphoadenosine phosphosulfate; Sulfate; Sulfite; Sulfoacetate; Water

## Gene Ontology
Component: cell part; membrane
Function: transporter activity
Process: establishment of localization; transport

Protein: Putative aliphatic sulfonates transport permease protein ssuC (ssuC, PA3443)